Pathway figure: Microglia-synapse interactions in AD: (A) The state and transcriptional properties of microglia are altered by the induction of abnormally deposited oligomeric AB
Paper: Roles of Microglia in Synaptogenesis, Synaptic Pruning, and Synaptic Plasticity in Physiological Conditions and Central Nervous System Disorders. Meizhen Xie, et al. Curr Neuropharmacol. 2025 Feb 26;24(1). PMC13054735, F3
Automatic matches of the figure's words to Homo sapiens gene names (unchecked): APOE, TREM2, SIRPA, B2M, C3

Caption: Microglia-synapse interactions in AD: (A) The state and transcriptional properties of microglia are altered by the induction of abnormally deposited oligomeric Aβ. Then, microglia can effectively phagocytose Aβ oligomers with the assistance of TREM when new Aβ oligomers are generated while performing their anti-inflammatory effects. (B) Microglia form a “barrier” around Aβ plaques to prevent Aβ from damaging surrounding cells (including synapses) and limit the growth of fibers within Aβ plaques. Meanwhile, microglia can secrete hydrolases that promote the degradation of Aβ plaques. (C) Synapses damaged by Aβ can be recognized and phagocytosed by microglia through the complement pathway, thereby reducing the spread of damage along axons and limiting the damage near plaques. (D) With the accumulation of tau and NFT, the pro-inflammatory effects of microglia gradually enhanced, the phagocytosis of Aβ by microglia gradually weakened; microglia-induced peripheral astrocytes adopting a neurotoxic A1 phenotype; The reduction or deficiency of SIRPα increases the abnormal pruning of synaptic structures by microglia, further lead to the loss of neurons and synapses
